Enzyme: cyanidin 3-O-(6-O-glucosyl-2-O-xylosylgalactoside) 6'''-O-hydroxycinnamoyltransferase
EC 2.3.1.213
Class: Transferases > Acyltransferases > Transferring groups other than aminoacyl groups
Systematic name: 1-O-(4-hydroxycinnamoyl)-beta-D-glucose:cyanidin 3-O-(6-O-beta-D-glucosyl-2-O-beta-D-xylosyl-beta-D-galactoside) 6'''-O-(4-hydroxycinnamoyl)transferase
Also called: 1-O-(4-hydroxycinnamoyl)-beta-D-glucose:cyanidin 3-O-(2"-O-xylosyl-6"-O-glucosylgalactoside) 6'''-O-(4-hydroxycinnamoyl)transferase

## Reaction
  1-O-(4-hydroxycinnamoyl)-beta-D-glucose + cyanidin 3-O-(6-O-beta-D-glucosyl-2-O-beta-D-xylosyl-beta-D-galactoside) = beta-D-glucose + cyanidin 3-O-[6-O-(6-O-4-hydroxycinnamoyl-beta-D-glucosyl)-2-O-beta-D-xylosyl-beta-D-galactoside]

## Reactions in KEGG
  p-Coumaroyl-D-glucose + Cyanidin 3-O-(6''-glucosyl-2''-xylosylgalactoside) <=> beta-D-Glucose + Cyanidin 3-O-[6-O-(6-O-4-hydroxycinnamoyl-beta-D-glucosyl)-2-O-beta-D-xylosyl-beta-D-galactoside] (R10236)

## Substrates
  1-O-(4-hydroxycinnamoyl)-beta-D-glucose; cyanidin 3-O-(6-O-beta-D-glucosyl-2-O-beta-D-xylosyl-beta-D-galactoside)

## Products
  beta-D-glucose; cyanidin 3-O-[6-O-(6-O-4-hydroxycinnamoyl-beta-D-glucosyl)-2-O-beta-D-xylosyl-beta-D-galactoside]

## Comment
  Isolated from the plant Daucus carota (Afghan cultivar carrot). In addition to 1-O-(4-hydroxycinnamoyl)-beta-D-glucose, the enzyme can use the 1-O-sinapoyl- and 1-O-feruloyl- derivatives of beta-D-glucose.

## History
  EC 2.3.1.213 created 2013

## References
  Edgar Glassgen W and Ulrich Seitz H. Acylation of anthocyanins with hydroxycinnamic acids via 1-O-acylglucosides by protein preparations from cell cultures of Daucus carota L. Planta 186:582-5 (1992) PMID:24186789
